Left side:
- 3-methylpentanoate [3-methylvalerate]: CHEBI:167610; formula C6H11O2, charge -1; SMILES CCC(C)CC(=O)[O-]
- ATP [ATP(4−)]: CHEBI:30616; formula C10H12N5O13P3, charge -4; SMILES Nc1ncnc2c1ncn2[C@@H]1O[C@H](COP(=O)([O-])OP(=O)([O-])OP(=O)([O-])[O-])[C@@H](O)[C@H]1O
- CoA [coenzyme A(4−)]: CHEBI:57287; formula C21H32N7O16P3S, charge -4; SMILES CC(C)(COP(=O)([O-])OP(=O)([O-])OC[C@H]1O[C@@H](n2cnc3c(N)ncnc32)[C@H](O)[C@@H]1OP(=O)([O-])[O-])[C@@H](O)C(=O)NCCC(=O)NCCS
Right side:
- 3-methylpentanoyl-CoA [3-methylpentanoyl-CoA(4−)]: CHEBI:167613; formula C27H42N7O17P3S, charge -4; SMILES CCC(C)CC(=O)SCCNC(=O)CCNC(=O)[C@H](O)C(C)(C)COP(=O)([O-])OP(=O)([O-])OC[C@H]1O[C@@H](n2cnc3c(N)ncnc32)[C@H](O)[C@@H]1OP(=O)([O-])[O-]
- AMP [adenosine 5'-monophosphate(2−)]: CHEBI:456215; formula C10H12N5O7P, charge -2; SMILES Nc1ncnc2c1ncn2[C@@H]1O[C@H](COP(=O)([O-])[O-])[C@@H](O)[C@H]1O
- diphosphate [diphosphate(3−)]: CHEBI:33019; formula HO7P2, charge -3; SMILES O=P([O-])([O-])OP(=O)([O-])O
Reaction SMILES (left to right): CCC(C)CC(=O)[O-].NC1=NC=NC2=C1N=CN2[C@@H]1O[C@H](COP(=O)([O-])OP(=O)([O-])OP(=O)([O-])[O-])[C@@H](O)[C@H]1O.CC(C)(COP(=O)([O-])OP(=O)([O-])OC[C@H]1O[C@@H](N2C=NC3=C2N=CN=C3N)[C@H](O)[C@@H]1OP(=O)([O-])[O-])[C@@H](O)C(=O)NCCC(=O)NCCS>>CCC(C)CC(=O)SCCNC(=O)CCNC(=O)[C@H](O)C(C)(C)COP(=O)([O-])OP(=O)([O-])OC[C@H]1O[C@@H](N2C=NC3=C2N=CN=C3N)[C@H](O)[C@@H]1OP(=O)([O-])[O-].NC1=NC=NC2=C1N=CN2[C@@H]1O[C@H](COP(=O)([O-])[O-])[C@@H](O)[C@H]1O.O=P([O-])([O-])OP(=O)([O-])O
Status: approved, chemically balanced.

Enzymes curated in Swiss-Prot (3 proteins, 2 organisms):
- Arabidopsis thaliana (Mouse-ear cress): AAE2, Isovalerate--CoA ligase AAE2 (Q9SEY5; physiological direction left-to-right; experimental; PMID:23300257)
- Humulus lupulus (European hop): CCL2, Isovalerate--CoA ligase CCL2 (M4IRL4; physiological direction left-to-right; experimental; PMID:23300257); CCL3, Acetate--CoA ligase CCL3 (M4IS88; physiological direction left-to-right; experimental; PMID:23300257)

Literature: PMID:23300257

These participants make up RHEA:66992: 3-methylpentanoate + ATP + CoA = 3-methylpentanoyl-CoA + AMP + diphosphate
Gene Ontology function: GO:0031955 short-chain fatty acid-CoA ligase activity
Specific form of: 3-methyl fatty acid + ATP + CoA = a 3-methyl fatty acyl-CoA + AMP + diphosphate (RHEA:44004); a short-chain fatty acid + ATP + CoA = a short-chain fatty acyl-CoA + AMP + diphosphate (RHEA:52860)
